Ortholog: nogalonic acid methyl ester cyclase / aklanonic acid methyl ester cyclase
KEGG ortholog K15943
Symbol: snoaL, dnrD, dauD, aknH
EC: 5.5.1.26, 5.5.1.23

## Reactions catalysed
Methyl nogalonate <=> Auraviketone (R06676)
Methyl aklanonate <=> Aklaviketone (R06681)
Methyl nogalonate <=> Nogalaviketone (R09328)

## Pathways
Biosynthesis of type II polyketide products (map01057)
Metabolic pathways (map01100)
Biosynthesis of secondary metabolites (map01110)

## Modules
Nogalavinone/aklavinone biosynthesis, deoxynogalonate/deoxyaklanonate => nogalavinone/aklavinone (M00781)

## Functional classification
KEGG Orthology (KO) > Brite Hierarchies > Protein families: metabolism > Polyketide biosynthesis proteins
Enzymes > 5. Isomerases > 5.5  Intramolecular lyases > 5.5.1  Intramolecular lyases (only sub-subclass identified to date) > 5.5.1.23  aklanonic acid methyl ester cyclase
Enzymes > 5. Isomerases > 5.5  Intramolecular lyases > 5.5.1  Intramolecular lyases (only sub-subclass identified to date) > 5.5.1.26  nogalonic acid methyl ester cyclase
Polyketide biosynthesis proteins > Polyketide tailoring proteins > Others

## References
Torkkell S et al. Identification of a cyclase gene dictating the C-9 stereochemistry of anthracyclines from Streptomyces nogalater. Antimicrob Agents Chemother 44:396-9 (2000) doi:10.1128/AAC.44.2.396-399.2000
Madduri K and Hutchinson CR. Functional characterization and transcriptional analysis of a gene cluster governing early and late steps in daunorubicin biosynthesis in Streptomyces peucetius. J Bacteriol 177:3879-84 (1995) PMID:7601857
